One lipid class (a kind of N-acetyl-alpha-neuraminosyl-(2->3)-beta-D-galactosyl-(1->3)-N-acetyl-beta-D-galactosaminyl-(1->4)-[alpha-N-glycoloylneuraminosyl-(2->3)]-beta-D-galactosyl-(1->4)-beta-D-glucosyl-(11')-ceramide(2-)), from SwissLipids.
SMILES: [C@@]1(O[C@H]2[C@H]([C@H](O[C@H]([C@@H]2O)O[C@@H]3[C@H](O[C@@H](OC[C@@H]([C@@H](CCCCCCCCCCCCCCC)O)NC(=O)*)[C@@H]([C@H]3O)O)CO)CO)O[C@H]4[C@@H]([C@H]([C@@H](O)[C@H](O4)CO)O[C@@H]5O[C@@H]([C@@H]([C@@H]([C@H]5O)O[C@]6(O[C@]([C@@H]([C@H](C6)O)NC(C)=O)([C@@H]([C@@H](CO)O)O)[H])C([O-])=O)O)CO)NC(C)=O)(O[C@]([C@H](NC(=O)CO)[C@H](C1)O)([C@@H]([C@H](O)CO)O)[H])C([O-])=O

The entry described above is Ganglioside GD1a(NeuAc/NeuGc)(d18:0).